Drug: Daledalin tosylate (USAN)
KEGG drug D03641

Properties:
* Formula: C19H24N2. C7H8O3S
* Exact mass: 452.2134
* Mol weight: 452.61

Efficacy:
* Antidepressant

Cross-references:
* CAS: 23226-37-1
* PubChem: 47205877
* LigandBox: D03641
* NIKKAJI: J244.536K
